# SLC30A8
Organism: Homo sapiens
Identifier: Q8IWU4
Protein name: Proton-coupled zinc antiporter SLC30A8

Regulation collected from pathway and interaction resources:
- Binding partners, no direction known: CREB3L1 [HINT, HuRI, IntAct; PMID 25910212, 25416956, 32296183]

Intercellular roles and location: intracellular, plasma membrane, receptor, transmembrane, transporter